GPR119
Type: protein
Organism: Homo sapiens
Identifier: Q8TDV5
Protein name: Glucose-dependent insulinotropic receptor

Curated causal relations that act on it:
- GSK1292263 (chemical) up-regulates GPR119 by chemical activation.
  Evidence (Other; Homo sapiens; Selleck)
- GSK1292263 (chemical) up-regulates the activity of GPR119 by chemical activation.
  Evidence (PMID 31160049; Homo sapiens, HEK-293A cell; Ligand-GPCR dataset): Here we systematically quantified ligand-induced interactions between 148 GPCRs and all 11 unique G alpha subunit C-termini. For each receptor, we probed chimeric G alpha subunit activation via a transforming growth factor-alpha (TGF alpha) shedding response in HEK293 cells lacking endogenous Gq/11- and G12/13- signaling.   We defined positive coupling if any member of the subfamily scored LogRAi ≥ -1 and negative coupling if all of the members scored LogRAi < -1 (Figure 3A-B). ROC analysis gives AUC = 0.78 (Figure S4A) when considering high-confidence known coupling data and suggested a threshold of LogRAi ≥ -1.0 for defining true couplings.   The score associated to this interaction has a LogRAi ≥ -1.0.